Drug: Labetuzumab (INN/USAN)
KEGG drug D08936

Properties
* Type: Monoclonal antibody

Efficacy
* Antineoplastic, Anti-CEA antibody

Targets
* CEACAM

Classification
* Target-based classification of drugs > Cell surface molecules and ligands > Cell adhesion molecules: Ig superfamiy > CAMs > CEACAM

Comment
* Treatment of colorectal cancer

Cross-references
* CAS: 219649-07-7
* PubChem: 96025619
